Pathway figure: ANG II signaling in aging
Paper: Angiotensin II Signal Transduction: An Update on Mechanisms of Physiology and Pathophysiology. Steven J. Forrester, et al. Physiol Rev. 2018 Jul 1;98(3):1627-1738. PMC6335102, F13
Possible Homo sapiens genes, matched automatically to the figure's text: AR, TSC1, MTOR

Caption: ANG II signaling in aging. ANG II stimulates mTOR pathway by inhibiting TSC1/2. ANG II also inhibits the PGC-1α, sirtuin, and Klotho pathways via inhibition of AMPK or stimulation of ROS production.
